# CUL3-KBTBD7 complex

Organism: Homo sapiens
Source: CORUM
Cell line: HEK293T cells
Purification: coimmunoprecipitation
Reference: PMID 25684205

Subunits (2):
- CUL3 (cullin 3): Cullin-3
- KBTBD7 (kelch repeat and BTB domain containing 7): Kelch repeat and BTB domain-containing protein 7

Functions: protein ubiquitination
